SynGO synapse annotation of Grin1
GO-CAM causal activity model. Organism: Rattus norvegicus.
Rationale: Fig.2: Electrophysiological Tag of NMDA-R Allows Monitoring of Functional Insertion of Recombinant Receptor into Synapses. Note: The tagging technique uses over-expression of a mutant form of NR1 with slightly altered channel properties that allows detection of the participation of NMDA channels containing this subunit in synaptic transmission.. Experimental description: - Species of the over-expressed protein is not stated in the paper. Authors were contacted ([e-mail address], [e-mail address], dd 24/11/2017). Authors answered: "HI, Yes, in both papers (Barria & Malinow, Neuron 2002 and 2005) the receptors are from rat. The original clones were obtained from Nakanishi's lab or Mishina's lab via Yasunori Hayashi. At some point I fully sequenced them and they are a match with the rat sequence deposited in NCBI Cheers Andres"

Annotated activities:
1. transmitter-gated monoatomic ion channel activity involved in regulation of postsynaptic membrane potential, enabled by Grin1 [PMID 12160751]
   occurs in: glutamatergic synapse (part of hippocampal formation) [PMID 12160751]

Gene products: Grin1